NDUFB11 (NADH dehydrogenase (ubiquinone) 1 beta subcomplex, 11, 17.3kDa)
Signalling relations curated in SPIKE. Organism: Homo sapiens.

- Member of: HP subcomplex (complex)